A pathway in Homo sapiens.

Steps of the pathway (the order is not curated; it follows the arrows of the diagram):
1. cholesterol esters [intestinal lumen] is converted to cholesterol [intestinal lumen] + fatty acids [intestinal lumen] (catalysed by Esterase [intestinal lumen]; PMID 4053916)
2. cholesterol [intestinal lumen] leads to cholesterol [enterocyte] (catalysed by NPC1L1; dashed line)
3. cholesterol [enterocyte] leads to cholesterol [intestinal lumen] (catalysed by ABCG8:ABCG5 complex; dashed line)
4. cholesterol [enterocyte] is converted to cholesterol esters [endoplasmic reticulum] (catalysed by ACAT2 [enterocyte])
5. cholesterol [enterocyte] leads to cholesterol [enterocyte] (dashed line)
6. cholesterol esters [endoplasmic reticulum] leads to Pre-Chylomicron [endoplasmic reticulum] (catalysed by APOA4:APOB complex)
7. Pre-Chylomicron [endoplasmic reticulum] leads to Pre-Chylomicron [golgi apparatus] (catalysed by SAR1B [enterocyte]; dashed line; PMID 31582260)
8. Pre-Chylomicron [golgi apparatus] leads to Chylomicron (catalysed by APOA1 [golgi apparatus])
9. cholesterol [enterocyte] leads to Nascent HDL (catalysed by APOA1, ABCA1 [enterocyte]; bound by phospholipids)
10. phospholipids [intestinal lumen] is converted to lysophospholipids [intestinal lumen] + fatty acids [intestinal lumen] (catalysed by Phospholipase [intestinal lumen]; PMID 8751718)
11. lysophospholipids [intestinal lumen] leads to lysophospholipids [enterocyte] (catalysed by CD36; dashed line)
12. lysophospholipids [enterocyte] is converted to phospholipids [endoplasmic reticulum]
13. phospholipids [endoplasmic reticulum] is converted to Pre-Chylomicron [endoplasmic reticulum] (catalysed by APOA4:APOB complex)
14. triacylglycerols [intestinal lumen] leads to diacylglycerols [intestinal lumen] + fatty acids [intestinal lumen] (catalysed by Triacylglycerol lipase [intestinal lumen])
15. diacylglycerols [intestinal lumen] is converted to monoacylglycerols [intestinal lumen] + fatty acids [intestinal lumen] (catalysed by DGL [intestinal lumen])
16. monoacylglycerols [intestinal lumen] leads to monoacylglycerols [enterocyte] (dashed line)
17. monoacylglycerols [enterocyte] is converted to triacylglycerols [endoplasmic reticulum] (catalysed by MGAT1 [enterocyte])
18. triacylglycerols [endoplasmic reticulum] <-> Lipid droplet [enterocyte] (catalysed by DGAT1 [enterocyte])
19. triacylglycerols [endoplasmic reticulum] leads to Pre-Chylomicron [endoplasmic reticulum] (catalysed by MTTP [endoplasmic reticulum])
20. fatty acids [intestinal lumen] leads to fatty acids [enterocyte] (catalysed by CD36; dashed line)
21. fatty acids [intestinal lumen] leads to fatty acids [enterocyte] (catalysed by FABP2; dashed line)
22. fatty acids [intestinal lumen] leads to fatty acids [enterocyte] (catalysed by SLC27A4; dashed line)
23. fatty acids [enterocyte] is converted to phospholipids [endoplasmic reticulum]
24. fatty acids [enterocyte] is converted to cholesterol esters [endoplasmic reticulum] (catalysed by ACAT2 [enterocyte])
25. fatty acids [enterocyte] is converted to triacylglycerols [endoplasmic reticulum]
26. [Fatty Acid Beta Oxidation] [mitochondrion] leads to Acetyl-CoA [mitochondrion]
27. Acetyl-CoA [mitochondrion] leads to HMG-CoA [endoplasmic reticulum] (catalysed by HMGCS1 [endoplasmic reticulum])
28. HMG-CoA [endoplasmic reticulum] leads to Mevalonic acid [endoplasmic reticulum] (catalysed by HMGCR [endoplasmic reticulum])
29. Mevalonic acid [endoplasmic reticulum] leads to Mevalonic acid-5P [endoplasmic reticulum] (catalysed by MVK [endoplasmic reticulum])
30. Mevalonic acid-5P [endoplasmic reticulum] leads to Mevalonic acid 5-pyrophosphate [endoplasmic reticulum] (catalysed by PMVK [endoplasmic reticulum])
31. Mevalonic acid 5-pyrophosphate [endoplasmic reticulum] leads to isopentenyl pyrophosphate [endoplasmic reticulum] (catalysed by MVD [endoplasmic reticulum])
32. isopentenyl pyrophosphate [endoplasmic reticulum] leads to Dimethylallyl pyrophosphate [endoplasmic reticulum] (catalysed by IDI1 [endoplasmic reticulum])
33. Dimethylallyl pyrophosphate [endoplasmic reticulum] + isopentenyl pyrophosphate [endoplasmic reticulum] leads to Geranyl-PP [endoplasmic reticulum] (catalysed by FDPS [endoplasmic reticulum])
34. Dimethylallyl pyrophosphate [endoplasmic reticulum] leads to isopentenyl pyrophosphate [endoplasmic reticulum]
35. Geranyl-PP [endoplasmic reticulum] + isopentenyl pyrophosphate [endoplasmic reticulum] leads to farnesyl pyrophosphate [endoplasmic reticulum] (catalysed by FDPS [endoplasmic reticulum])
36. farnesyl pyrophosphate [endoplasmic reticulum] leads to Squalene [endoplasmic reticulum] (catalysed by FDFT1 [endoplasmic reticulum])
37. Squalene [endoplasmic reticulum] leads to (S)-2,3-Epoxysqualene [endoplasmic reticulum] (catalysed by SQLE [endoplasmic reticulum])
38. (S)-2,3-Epoxysqualene [endoplasmic reticulum] leads to lanosterol [endoplasmic reticulum] (catalysed by LSS [endoplasmic reticulum])
39. lanosterol [endoplasmic reticulum] leads to ff-MAS [endoplasmic reticulum] (catalysed by CYP51A1 [endoplasmic reticulum])
40. lanosterol [endoplasmic reticulum] is converted to 24,25-dihydrolanosterol [endoplasmic reticulum] (catalysed by DHCR24 [endoplasmic reticulum])
41. ff-MAS [endoplasmic reticulum] leads to t-MAS [endoplasmic reticulum] (catalysed by LBR:TM7SF2 complex)
42. ff-MAS [endoplasmic reticulum] leads to Dihydro-ff-MAS [endoplasmic reticulum] (catalysed by DHCR24 [endoplasmic reticulum])
43. t-MAS [endoplasmic reticulum] leads to zymosterol [endoplasmic reticulum] (catalysed by HSD17B7:NSDHL:SC4MOL (MSMO1) complex)
44. t-MAS [endoplasmic reticulum] leads to Dihydro-t-MAS [endoplasmic reticulum] (catalysed by DHCR24 [endoplasmic reticulum])
45. zymosterol [endoplasmic reticulum] leads to Dehydrolathosterol [endoplasmic reticulum] (catalysed by EBP [endoplasmic reticulum])
46. zymosterol [endoplasmic reticulum] leads to Zymostenol [endoplasmic reticulum] (catalysed by DHCR24 [endoplasmic reticulum])
47. Dehydrolathosterol [endoplasmic reticulum] leads to Dehydrodesmosterol [endoplasmic reticulum] (catalysed by SC5DL [endoplasmic reticulum])
48. Dehydrolathosterol [endoplasmic reticulum] leads to Lathosterol [endoplasmic reticulum] (catalysed by DHCR24 [endoplasmic reticulum])
49. Dehydrodesmosterol [endoplasmic reticulum] leads to desmosterol [endoplasmic reticulum] (catalysed by DHCR7 [endoplasmic reticulum])
50. Dehydrodesmosterol [endoplasmic reticulum] leads to 7-Dehydrocholesterol [endoplasmic reticulum] (catalysed by DHCR24 [endoplasmic reticulum])
51. desmosterol [endoplasmic reticulum] leads to Cholesterol [endoplasmic reticulum] (catalysed by DHCR24 [endoplasmic reticulum])
52. Cholesterol [endoplasmic reticulum] leads to cholesterol [enterocyte] (dashed line)
53. cholesterol [enterocyte] is converted to cholesterol [enterocyte] (dashed line)
54. 7-Dehydrocholesterol [endoplasmic reticulum] leads to Cholesterol [endoplasmic reticulum] (catalysed by DHCR7 [endoplasmic reticulum])
55. Lathosterol [endoplasmic reticulum] leads to 7-Dehydrocholesterol [endoplasmic reticulum] (catalysed by SC5DL [endoplasmic reticulum])
56. Zymostenol [endoplasmic reticulum] leads to Lathosterol [endoplasmic reticulum] (catalysed by EBP [endoplasmic reticulum])
57. Dihydro-t-MAS [endoplasmic reticulum] leads to Zymostenol [endoplasmic reticulum] (catalysed by HSD17B7:NSDHL:SC4MOL (MSMO1) complex)
58. Dihydro-ff-MAS [endoplasmic reticulum] leads to Dihydro-t-MAS [endoplasmic reticulum] (catalysed by LBR:TM7SF2 complex)
59. 24,25-dihydrolanosterol [endoplasmic reticulum] is converted to Dihydro-ff-MAS [endoplasmic reticulum] (catalysed by CYP51A1 [endoplasmic reticulum])
60. APOA1 stimulates ABCA1 [enterocyte]
61. cholesterol leads to cholesterol [enterocyte] (catalysed by LDLR)

Gene products (37): SLC27A4, MTTP, APOA1, DGAT1, APOA4, MGAT1, APOB, ABCA1, Triacylglycerol lipase, ABCG8, ABCG5, NPC1L1, CD36, ACAT2, SAR1B, HMGCS1, HMGCR, MVD, PMVK, MVK, IDI1, FDPS, SQLE, FDFT1, LSS, DHCR24, EBP, DHCR7, SC5D, CYP51A1, HSD17B7, NSDHL, MSMO1, LBR, TM7SF2, LDLR, FABP2

Small molecules: Esterase (HMDB0302632), Phospholipase (HMDB0302979), phospholipids (CHEBI:16247), cholesterol (CHEBI:16113), cholesterol esters (CHEBI:17002), triacylglycerols (CHEBI:17855), fatty acids (CHEBI:35366), diacylglycerols (CHEBI:18035), monoacylglycerols (CHEBI:17408), DGL (CHEBI:15966), lysophospholipids (CHEBI:16961), Acetyl-CoA (CAS 72-89-9), HMG-CoA (HMDB0001375), Mevalonic acid (CAS 150-97-0), Mevalonic acid 5-pyrophosphate (CAS 1492-08-6), Mevalonic acid-5P (CAS 73566-35-5), isopentenyl pyrophosphate (CAS 358-71-4), Dimethylallyl pyrophosphate (CAS 358-72-5), Geranyl-PP (CAS 6699-20-3), lanosterol (CHEBI:16521), (S)-2,3-Epoxysqualene (CHEBI:15441), farnesyl pyrophosphate (CAS 13058-04-3), Squalene (CAS 111-02-4), zymosterol (CHEBI:18252), desmosterol (CHEBI:17737), Zymostenol (CHEBI:16608), 24,25-dihydrolanosterol (CHEBI:28113), Lathosterol (CAS 80-99-9), 7-Dehydrocholesterol (CAS 434-16-2), Cholesterol (CAS 57-88-5)

Pathway name: Enterocyte cholesterol metabolism
Homo sapiens pathway, WikiPathways WP5333
Classified as: cholesterol transport pathway; enterocyte; cholesterol metabolic pathway; cholesterol biosynthetic pathway

This pathway includes the following processes regarding cholesterol metabolism: I) Absorption of cholesterol in the enterocyte, II) Forming of chylomicrons and other lipid droplets, III) Distinction between Bloch and Kandutsch-Russell cholesterol biosynthesis, IV) Absorption of cholesterol in the hepatocyte and V) Transintestinal cholesterol excretion (TICE).

Linked pathways: Fatty Acid Beta Oxidation
Diagram labels: Intestinal lumen; Endoplasmic reticulum; Enterocyte; Mitochondrion; Golgi apparatus; Fat digestion and absorption; Exocytosis; transintestinal cholesterol excretion (TICE)
Notes on components:
- NSDHL: NAD(P) dependent steroid dehydrogenase-like
Literature for components:
- LDLR: PMID 31049152
References:
- Ko CW et al. (2020) Regulation of intestinal lipid metabolism: current concepts and relevance to disease. Nat Rev Gastroenterol Hepatol. PMID 32015520
- Gonias SL (2018) Mechanisms by Which LRP1 (Low-Density Lipoprotein Receptor-Related Protein-1) Maintains Arterial Integrity. Arterioscler Thromb Vasc Biol. PMID 30354248
- Roberts MF (1996) Phospholipases: structural and functional motifs for working at an interface. FASEB J. PMID 8751718
- Hegele RA et al. (2020) Rare dyslipidaemias, from phenotype to genotype to management: a European Atherosclerosis Society task force consensus statement. Lancet Diabetes Endocrinol. PMID 31582260
- Huang B et al. (2020) Cholesterol metabolism in cancer: mechanisms and therapeutic opportunities. Nat Metab. PMID 32694690
- Tall AR et al. (2022) Addressing dyslipidemic risk beyond LDL-cholesterol. J Clin Invest. PMID 34981790
- Mitsche MA et al. (2015) Flux analysis of cholesterol biosynthesis in vivo reveals multiple tissue and cell-type specific pathways. Elife. PMID 26114596
- Grefhorst A et al. (2019) The TICE Pathway: Mechanisms and Lipid-Lowering Therapies. Methodist Debakey Cardiovasc J. PMID 31049152
- Ponz de Leon M et al. (1985) Cholesterol esterase activity of human intestinal mucosa. Dig Dis Sci. PMID 4053916
- Porter FD (2002) Malformation syndromes due to inborn errors of cholesterol synthesis. J Clin Invest. PMID 12235098